MNXR157361: Fatty Acid Beta Oxidation (C16:4->C16:5), Peroxisomal

Reaction: (4Z,7Z,10Z,13Z)-hexadecatetraenoyl-CoA (MNXM1104955) + O2 (MNXM735438) = H2O2 (MNXM732620) + (2E,4Z,7Z,10Z,13Z)-hexadecapentaenoyl-CoA (MNXM744731)
Mass and charge balanced.
Compounds:
- (4Z,7Z,10Z,13Z)-hexadecatetraenoyl-CoA (MNXM1104955; chebi:233765), C37H54N7O17P3S, charge -4, SMILES CC/C=C\C/C=C\C/C=C\C/C=C\CCC(=O)SCCNC(=O)CCNC(=O)[C@H](O)C(C)(C)COP(=O)([O-])OP(=O)([O-])OC[C@H]1O[C@@H](N2C=NC3=C2N=CN=C3N)[C@H](O)[C@@H]1OP(=O)([O-])[O-]
- O2 (MNXM735438; chebi:15379), O2, charge 0, SMILES O=O
- H2O2 (MNXM732620; chebi:16240), H2O2, charge 0, SMILES [H]OO[H]
- (2E,4Z,7Z,10Z,13Z)-hexadecapentaenoyl-CoA (MNXM744731; chebi:233790), C37H52N7O17P3S, charge -4, SMILES CC/C=C\C/C=C\C/C=C\C/C=C\C=C\C(=O)SCCNC(=O)CCNC(=O)[C@H](O)C(C)(C)COP(=O)([O-])OP(=O)([O-])OC[C@H]1O[C@@H](N2C=NC3=C2N=CN=C3N)[C@H](O)[C@@H]1OP(=O)([O-])[O-]

The same reaction in each source database:
- BiGG FAOXC164C165x (Fatty Acid Beta Oxidation (C16:4->C16:5), Peroxisomal): Hydrogen peroxide + 2,4,7,10,13-Hexadecapentaenoyl Coenzyme A = O2 O2 + 4,7,10,13-Hexadecatetraenoyl Coenzyme A
